MNXR97369: 2,3-dihydroxybenzoate adenylate synthase

Reaction: diphosphate (MNXM11) + 2,3-dihydroxybenzoyl-5'-AMP (MNXM1978) = H(+) (MNXM1) + ATP (MNXM3) + 2,3-dihydroxybenzoate (MNXM455)
Mass and charge balanced.
Compounds:
- diphosphate (MNXM11; chebi:33019), HO7P2, charge -3, SMILES [H]OP(=O)([O-])OP(=O)([O-])[O-]
- 2,3-dihydroxybenzoyl-5'-AMP (MNXM1978; chebi:57417), C17H17N5O10P, charge -1, SMILES NC1=NC=NC2=C1N=CN2[C@@H]1O[C@H](COP(=O)([O-])OC(=O)C2=C(O)C(O)=CC=C2)[C@@H](O)[C@H]1O
- H(+) (MNXM1; mnx:PROTON), H, charge 1, SMILES [H+]
- ATP (MNXM3; chebi:30616), C10H12N5O13P3, charge -4, SMILES NC1=NC=NC2=C1N=CN2[C@@H]1O[C@H](COP(=O)([O-])OP(=O)([O-])OP(=O)([O-])[O-])[C@@H](O)[C@H]1O
- 2,3-dihydroxybenzoate (MNXM455; chebi:36654), C7H5O4, charge -1, SMILES O=C([O-])C1=C(O)C(O)=CC=C1
EC numbers: 2.7.7.58 (Transferred entry: 6.2.1.71); 6.2.1.71 (2,3-dihydroxybenzoate--[aryl-carrier protein] ligase)

The same reaction in each source database:
- BiGG DHBS (2,3-dihydroxybenzoate adenylate synthase): (2,3-Dihydroxybenzoyl)adenylate + Diphosphate = 2,3-Dihydroxybenzoate + ATP C10H12N5O13P3 + H+
- BiGG DHBSr (2,3-dihydroxybenzoate adenylate synthase): (2,3-Dihydroxybenzoyl)adenylate + Diphosphate = 2,3-Dihydroxybenzoate + ATP C10H12N5O13P3
- KEGG R01504 (ATP:2,3-dihydroxybenzoate adenylyltransferase): ATP + 2,3-Dihydroxybenzoate <=> Diphosphate + (2,3-Dihydroxybenzoyl)adenylate
- MetaCyc DHBAMPLIG-RXN: ATP + 2,3-dihydroxybenzoate + H+ => (2,3-dihydroxybenzoyl)adenylate + diphosphate
- Rhea 20229: 2,3-dihydroxybenzoate + ATP + H(+) = 2,3-dihydroxybenzoyl-5'-AMP + diphosphate
- ModelSEED rxn01093 (ATP:2,3-dihydroxybenzoate adenylyltransferase; (2,3-dihydroxybenzoyl)adenylate synthase; 2,3-dihydroxybenzoate adenylate synthase; 2,3-dihydroxybenzoate-AMP ligase; R01504): ATP + 2,3-Dihydroxybenzoate = PPi + (2,3-Dihydroxybenzoyl)adenylate
- ModelSEED rxn19466 (ATP:2,3-dihydroxybenzoate adenylyltransferase; (2,3-dihydroxybenzoyl)adenylate synthase; 2,3-dihydroxybenzoate adenylate synthase; 2,3-dihydroxybenzoate-AMP ligase; DHBAMPLIG-RXN.e): ATP + 2,3-Dihydroxybenzoate = PPi + (2,3-Dihydroxybenzoyl)adenylate
- VMH DHBS: h + ATP + 2,3-Dihydroxybenzoate => Diphosphate + (2,3-Dihydroxybenzoyl)adenylate
